Pathway figure: Different Aspects of Emetine’s Capabilities as a Highly Potent SARS-CoV-2 Inhibitor against COVID-19
Paper: Different Aspects of Emetine’s Capabilities as a Highly Potent SARS-CoV-2 Inhibitor against COVID-19. Mehdi Valipour. ACS Pharmacol Transl Sci. 2022 May 23 ;5(6):387-399. PMC9159504, F2
Automatic matches of the figure's words to Homo sapiens gene names (unchecked): AIMP2, MAPK3, MAPK1, MAPK11, MAPK12, MAPK13, MAPK14, MAPK8, MAPK9, MAPK10, CRK, GRAP2, AHSA1, POLDIP2

Caption: Exertion of anti-cancer activity of emetine through the modulation of p38 MAPK and ERK signaling pathways. Activation of the p38 MAPK pathway can lead to pathogenic conditions such as disruption of cardiac fibroblast function, induction of pro-inflammation, vasoconstriction, pro-atrophy, and pro-fibrosis situations that eventually lead to cellular heart damage.
